# (Gal)4 (GlcNAc)6 (LFuc)1 (Man)3 (Neu5Ac)1 (Asn)1
KEGG glycan G04122

Properties
* Mass: 2791.6 (Asn)
* Composition: (Gal)4 (GlcNAc)6 (LFuc)1 (Man)3 (Neu5Ac)1 (Asn)1

Cross-references
* CCSD
* GlyTouCan: G88321DT
* JCGGDB: JCGG-STR000514
